Pathway figure: 4-Hydroxyisoleucine ameliorates an insulin resistant-like state in 3T3-L1 adipocytes by regulating TACE/TIMP3 expression
Paper: 4-Hydroxyisoleucine ameliorates an insulin resistant-like state in 3T3-L1 adipocytes by regulating TACE/TIMP3 expression. Feng Gao, et al. Drug Des Devel Ther. 2015;9:5727-5736. PMC4621195, F7

Caption: The targets of 4-HIL action identified in the current study.Notes: The role of 4-HIL in the crosstalk between the inflammatory cytokine TNF-α and the insulin signaling pathway can be described using the following five key steps: (a) the down regulation of TNF-α-converting enzyme (TACE) expression; (b) inhibiting the phosphorylation of IRS-1 at Ser307; (c) inhibiting the phosphorylation of Akt at Ser473; (d) the upregulation of glucose transporter-4 (GLUT4) expression at the cellular membrane.Abbreviations: 4-HIL, (2S,3R,4S)-4-hydroxyisoleucine; TNF-α, tumor necrosis factor-α; IRS-1, insulin receptor substrate-1, PPAR, peroxisome proliferator-activated receptor; PIO, pioglitazone; sTNF-α, soluble TNF-α; TNFR-I, tumor necrosis factor-α receptor I.
